Cooperativity between CD14 and Mac-1 enhances phagocytocis of B
CD14-Mac-1 interactions in Bacillus anthracis spore internalization by macrophages. Claudia Oliva, et al. Proc Natl Acad Sci U S A. 2009 Aug 18;106(33):13957-13962. PMC2729002, Fig. 7

Cooperativity between CD14 and Mac-1 enhances phagocytocis of B. anthracis spores. Signaling through membrane-bound CD14 initiated by rhamnose residues on BclA leads to TLR2-mediated activation of PI3K triggering a CD14/Mac-1-dependent pathway that results in optimal phagocytosis of spores.

Text mining of the figure suggests these Homo sapiens genes: PIK3CA, PIK3CD, PIK3CB, PIK3R5, CD14, PIK3CG, TLR2, PIK3R4, PIK3R6, PIK3R3
